3-nitrobenzaldehyde
Mus musculus, Comparative Toxicogenomics Database, MeSH C050571

3-nitrobenzaldehyde affects the reduction of protein:
- Akr7a5 (PMID 12604212)

3-nitrobenzaldehyde analog affects the reduction of protein:
- Akr7a5 (PMID 12604212)
